A pathway in Saccharomyces cerevisiae.

How the pathway is wired (the order is not curated; it follows the arrows of the diagram):
1. 2'-deoxycytidine + H₂O is converted to Cytosine + 2'-deoxyribose (catalysed by URH1)
2. 2'-deoxycytidine + ATP is converted to cCMP + (ADP, H⁺) (catalysed by URK1)
3. 2'-deoxycytidine + (H₂O, H⁺) is converted to Deoxyuridine + NH₃ (catalysed by CDD1)
4. Cytosine leads to [Pyrimidine ribonucleotide salvage pathway]
5. cCMP leads to [de novo biosynthesis of pyrimidine deoxyribonucleotides]
6. Deoxyuridine + phosphate is converted to 2-deoxy-α-D-ribose 1-phosphate + uracil (catalysed by (2.4.2.2, 2.4.2.3))
7. Deoxyuridine + ATP is converted to dUMP + (ADP, H⁺) (catalysed by (2.7.1.21, 2.7.1.145))
8. 2-deoxy-α-D-ribose 1-phosphate leads to thymidine (also taking part, side not shown in the drawing: thymine, phosphate; catalysed by (2.4.2.2, 2.4.2.4))
9. thymidine + ATP is converted to dTMP + (ADP, H⁺) (catalysed by (2.7.1.21, 2.7.1.145))
10. dTMP leads to [de novo biosynthesis of pyrimidine deoxyribonucleotides]
11. dUMP leads to [de novo biosynthesis of pyrimidine deoxyribonucleotides]

Members (3): CDD1, URH1, URK1

Compounds: uracil (CAS 66-22-8), thymidine (CAS 50-89-5), phosphate (CAS 14265-44-2), thymine (CAS 65-71-4), Deoxyuridine (CAS 951-78-0), H₂O (ChEBI 15377), 2'-deoxycytidine (ChEBI 15698), H⁺ (ChEBI 15378), NH₃ (ChEBI 28938), dUMP (ChEBI 246422), 2-deoxy-α-D-ribose 1-phosphate (ChEBI 57259), dTMP (ChEBI 63528), ATP (CAS 1927-31-7), ADP (CAS 58-64-0), Cytosine (ChEBI 16040), 2'-deoxyribose (ChEBI 131350), cCMP (ChEBI 57566)

This is the pathway: Salvage pathways of pyrimidine deoxyribonucleotides
Organism: Saccharomyces cerevisiae. WikiPathways WP220.
Classified as: classic metabolic pathway; nucleotide metabolic pathway

The deoxynucleotides required for DNA synthesis can either be made de novo, or they can be salvaged from endogenous degradation processes. If the required substrates are available, the salvage pathways of pyrimidine deoxyribonucleotides are preferred over de novo synthesis pathways for pyrimidine biosynthesis. As with many of the metabolic pathways of S. cerevisiae, the pathways for the salvage of pyrimidine deoxyribonucleotides are regulated by a variety of processes, including transcription regulation.

Description adapted from YeastPathways

Linked pathways: Pyrimidine ribonucleotide salvage pathway; de novo biosynthesis of pyrimidine deoxyribonucleotides
References:
- salvage pathways of pyrimidine deoxyribonucleotides YeastPathways. URL https://pathway.yeastgenome.org/YEAST/NEW-IMAGE?type=PATHWAY&object=YEAST-SALV-PYRMID-DNTP
- Dance GS et al. (2001) Identification of the yeast cytidine deaminase CDD1 as an orphan C-->U RNA editase. Nucleic Acids Res. PMID 11292850
- Kern L et al. (1990) The FUR1 gene of Saccharomyces cerevisiae: cloning, structure and expression of wild-type and mutant alleles. Gene. PMID 2189783
- Kurtz JE et al. (2002) The URH1 uridine ribohydrolase of Saccharomyces cerevisiae. Curr Genet. PMID 12111094
- Kurtz JE et al. (1999) New insights into the pyrimidine salvage pathway of Saccharomyces cerevisiae: requirement of six genes for cytidine metabolism. Curr Genet. PMID 10501935
- Mitterbauer R et al. (2003) A sensitive and inexpensive yeast bioassay for the mycotoxin zearalenone and other compounds with estrogenic activity. Appl Environ Microbiol. PMID 12570998